Reaction: sn-glycerol 3-phosphocholine + unsaturated fatty acid anion = a 1-(1-alkenyl)-sn-glycero-3-phosphocholine + H2O
Not balanced or not checked.
Compounds:
- sn-glycerol 3-phosphocholine (MNXM1369256; chebi:16870), C8H20NO6P, charge 0, SMILES C[N+](C)(C)CCOP(=O)([O-])OC[C@H](O)CO
- unsaturated fatty acid anion (MNXM88531; chebi:2580)
- a 1-(1-alkenyl)-sn-glycero-3-phosphocholine (MNXM730074; metacycM:CPD-563), C10H21NO6P*, charge 0, SMILES [*]/C=C/OC[C@@H](O)COP(=O)([O-])OCC[N+](C)(C)C
- H2O (WATER; mnx:WATER), H2O, charge 0, SMILES [H]O[H]

The same reaction in each source database:
- ModelSEED: H2O + 1-Alkenylglycerophosphocholine = H+ + Glycerophosphocholine + Alkenate

Names: 1-(1-Alkenyl)-sn-glycero-3-phosphocholine acylhydrolase; lysophospholipase
EC numbers: 3.1.1.5 (lysophospholipase)
Source identifiers: ModelSEED rxn03102
MetaNetX MNXR134447
